SynGO synapse annotation of apa-2
Organism: Caenorhabditis elegans
Type: Gene Ontology causal activity model
Rationale: The AP2 adaptor complex mediates clathrin-dependent endocytosis of proteins localized to the cell membrane (PMID:21779028). The alpha-adaptin subunit, C. elegans gene apa-2 with mammalian orthologs AP2A1 and AP2A2 (both abundantly expressed in mammalian synapses, c.f. other SynGO annotations), is a core part of this protein complex (PMID:12086608). Figure 7, supplement 1: α-adaptin (apa-2) colocalizes with synaptobrevin in C.elegans at synapses in the dorsal nerve cord of GABA motor neurons. Figure 8: α-adaptin (apa-2) mutants show endocytic defects in acetylcholine neuromuscular junctions in the ventral nerve cord of C.elegans, as observed by reduced SV numbers, increased SV diameter and an increased number of large vesicles. Figure 8, supplements: Synaptic vesicles are reduced at GABA synapses in α-adaptin (apa-2) mutants and α-adaptin μ2-adaptin double mutants.. Experimental description: Figure 2: Schematic of apa-2::GFP translational reporter construct

Annotated activities:
1. activity of apa-2 [PMID 23482940]
   part of: synaptic vesicle endocytosis [PMID 23482940]

Gene products: apa-2